Category: V-ATPase 116 kDa subunit
Organism: Homo sapiens
Source: UniProt family, family

Members (4):
- ATP6V0A1, ATP6V0A2, ATP6V0A4, TCIRG1